Biological activity of lycopene metabolites: implications for cancer prevention
Biological activity of lycopene metabolites: implications for cancer prevention. Jonathan R Mein, et al. Nutr Rev. 2008 Dec;66(12):667-683. PMC6824483, F3

(A) 5-cis and 13-cis lycopene are preferentially cleaved by CMO2 at 9′10′-double bond. The cleavage product, apo-10′-lycopenal, can be further oxidized to apo-10′-lycopenol or reduced to apo-10′-lycopenoic acid, dependent on the presence of NADH. (B) Chemical structures of apo-10′-lycopenoic acid, acycloretinoic acid, and all-trans retinoic acid. Adapted from Hu et al. (2006).
